MNXR177438: RXN-9180.c

Reaction: Heliocide H4 (MNXM18320) = (E)-beta-ocimene (MNXM733891) + hemigossypolone (MNXM738948)
Not balanced or not checked.
Compounds:
- Heliocide H4 (MNXM18320; chebi:176027), C25H30O5, charge 0, SMILES CC(C)=CCC1C(C)=CCC2C(=O)C3=C(C(=O)C21C)C(C(C)C)=C(O)C(O)=C3C=O
- (E)-beta-ocimene (MNXM733891; chebi:64280), C10H16, charge 0, SMILES C=C/C(C)=C/CC=C(C)C
- hemigossypolone (MNXM738948; metacycM:CPD-9749), C15H15O5, charge -1, SMILES CC(C)C1=C2C(=O)C(C)CC(=O)C2=C(C=O)C([O-])=C1O

The same reaction in each source database:
- ModelSEED rxn25424 (RXN-9180.c): beta-Ocimene + hemigossypolone = 2 H+ + HH4
